GNGT1: pathway-derived functional interactions
Reactome functional interaction network. Organism: Homo sapiens.

- GNGT1 acts on [activation, catalysis] CACNA1A.
- GNGT1 acts on [activation, same complex] GNAS.
- GNGT1 acts on [activation] ADCY1, ARHGEF1, CYTH2, DKFZP686N1969, FLJ00017, GBF1, GRB2, JAK2, MAP2K6, MAP3K7, PIK3C2G, PIK3CA, PIK3R1, PSCD3, RAC1, SHC1, TRIO, VAV1.
- GNGT1 acts on [catalysis] CACNA1B, CACNA1E, GARNL3, KCNJ3, KCNJ5, KCNJ6, KCNJ9, RAP1GAP.
- GNGT1 is acted on by [activation, same complex, shared input] CDK4, F2, FLJ00404, GNAQ, PRKAR1A, PRKAR2A, PRKAR2B.
- GNGT1 is acted on by [activation, same complex] CXCR4, F2RL3.
- GNGT1 is acted on by [activation] GRK2, GRK4, PRKCA, PRKCB.
- GNGT1 is acted on by [catalysis] FNTA, FNTB, PDC.
- GNGT1 is functionally linked, without direction, to [activation, inhibition] HRAS.
- GNGT1 is functionally linked, without direction, to [catalysis, inhibition, same complex, shared input] RHO.
- GNGT1 is functionally linked, without direction, to [same complex, same reaction] CCL11, EDN1, FSHB.
- GNGT1 is functionally linked, without direction, to [same complex, shared input] ADORA3, ADRA2B, ADRA2C, ADRB1, ADRB2, ADRB3, BDKRB1, BDKRB2, CCL4, CHRM1, CHRM2, CHRM3, CHRM4, CHRM5, DRD2, DRD4, GNAI1, GNAI2, GNAI3, GNAL, GNAO1, GNAT1, GRM1, GRM2, GRM3, GRM4, GRM5, GRM6, GRM7, GRM8, HEL-S-105, HRH2, HTR1A, HTR1B, HTR1D, HTR1E, HTR1F, HTR4, HTR5A, HTR6, HTR7, NHERF1, OPRD1, OPRK1, OPRL1, OPRM1, PIK3R5, SSTR1, SSTR2, SSTR3, SSTR4, SSTR5.
- GNGT1 is functionally linked, without direction, to [same complex] ADRA1B, AGTR2, CCR3, CCR5, CHRNA1, DRD1, FSHR, GNA11, GNA13, GNA14, GNB1, HTR2C, P2RY2, PAQR5, PTGER1, S1PR1, TUB, WUGSC:H_GS165O14.2.
- GNGT1 is functionally linked, without direction, to [same reaction] MAPK3.
- GNGT1 is functionally linked, without direction, to [shared input] CF.
- GNGT1 is inhibited by (-) [inhibition] GPSM2, SAG.